unm_tq1 (ZFIN:ZDB-GENE-070117-254)
Organism: Danio rerio
Type: Gene Ontology causal activity model

Annotated activities:
- ZDB-GENE-070117-254 acts causally upstream of or within developmental pigmentation [PMID 9007256]